T-LGL Survival Network 2008 (SBML model, repository KevinJChen/cellcollective) (part 2 of 2)

Publication: PMID 18852469

T cell large granular lymphocyte (T-LGL) leukemia features a clonal expansion of antigen-primed, competent, cytotoxic T lymphocytes (CTL). To systematically understand signaling components that determine the survival of CTL in T-LGL leukemia, we constructed a T-LGL survival signaling network by integrating the signaling pathways involved in normal CTL activation and the known deregulations of survival signaling in leukemic T-LGL. This network was subsequently translated into a predictive, discrete, dynamic model. Our model suggests that the persistence of IL-15 and PDGF is sufficient to reproduce all known deregulations in leukemic T-LGL. This finding leads to the following predictions: (i) Inhibiting PDGF signaling induces apoptosis in leukemic T-LGL. (ii) Sphingosine kinase 1 and NF?B are essential for the long-term survival of CTL in T-LGL leukemia. (iii) NF?B functions downstream of PI3K and prevents apoptosis through maintaining the expression of myeloid cell leukemia sequence 1. (iv) T box expressed in T cells (T-bet) should be constitutively activated concurrently with NF?B activation to reproduce the leukemic T-LGL phenotype. We validated these predictions experimentally. Our study provides a model describing the signaling network involved in maintaining the long-term survival of competent CTL in humans. The model will be useful in identifying potential therapeutic targets for T-LGL leukemia and generating long-term competent CTL necessary for tumor and cancer vaccine development.

- SMAD: symbol S_46; in cytosol; initial 0; levels 0-1. small mothers against decapentaplegic 2 UniProt AccessionID: Q15796
- RAS: symbol S_47; in cytosol; initial 0; levels 0-1. Raspberry Ras-like protein 2 (RAS) UniProt ID: P04388 Gene Name: ras
- Fas: symbol S_48; in cytosol; initial 0; levels 0-1. Fas (TNF receptor superfamily, member 6) Uniprot ID: P25445
- S1P: symbol S_49; in cytosol; initial 0; levels 0-1. Sphingosine-1-phosphate PubChem ID: 5283560
- P2: symbol S_50; in cytosol; initial 0; levels 0-1. T cell activation signal stimulation
- GRB2: symbol S_51; in cytosol; initial 0; levels 0-1. Growth factor receptor-bound protein 2 UniProt ID: P62993 Gene Name: GRB2 Gene ID: 2885
- sFas: symbol S_52; in cytosol; initial 0; levels 0-1. Fas (TNF receptor superfamily, member 6)
- IFNGT: symbol S_53; in cytosol; initial 0; levels 0-1. transcript of interferon, gamma
- Apoptosis: symbol S_54; in cytosol; initial 0; levels 0-1. Cell death
- ZAP70: symbol S_55; in cytosol; initial 0; levels 0-1. zeta-chain (TCR) associated protein kinase 70kDa
- GAP: symbol S_58; in cytosol; initial 0; levels 0-1. GTPase-activating protein 1 (GAP1) [fruit fly] UniProt ID: P48423 Gene Name: gap1
- PI3K: symbol S_60; in cytosol; initial 0; levels 0-1. PIK3CA = phosphoinositide-3-kinase, catalytic, alpha polypeptide UniProt ID: P42336
- BclxL: symbol S_61; in cytosol; initial 0; levels 0-1. Bcl-2-like protein 1 (BCL2L1) UniProt Accession ID: Q07817 B-cell CLL/lymphoma2 (BCL2) UniProt Accession ID: P10415

Logical rules
- IL2RAT: level 1 if S_44 = 1 and (S_28 = 1 or S_33 = 1) and not (S_54 = 1); otherwise 0
   inputs: STAT3 (activates), Apoptosis (inhibits), IL2 (activates), NFKB (activates)
   IL2 in conjunction with either STAT3 or NFKB positively regulates IL2RAT [1, 2, 3, 4]. Apoptosis negatively regulates IL2RAT [1].
- NFAT: level 1 if S_60 = 1 and not (S_54 = 1); otherwise 0
   inputs: Apoptosis (inhibits), PI3K (activates)
   PI3K positively regulates NFAT [1]. Apoptosis negatively regulates NFAT [1].
- Proliferation: level 1 if S_28 = 1 and not (S_54 = 1 or S_17 = 1); otherwise 0
   inputs: STAT3 (activates), P27 (inhibits), Apoptosis (inhibits)
   STAT3 positively regulates Proliferation [1]. Apoptosis negatively regulates Proliferation [1]. P27 negatively regulates Proliferation [1, 2].
- FasL: level 1 if S_18 = 1 and not (S_54 = 1) or S_28 = 1 and not (S_54 = 1) or S_2 = 1 and not (S_54 = 1) or S_33 = 1 and not (S_54 = 1); otherwise 0
   inputs: STAT3 (activates), ERK (activates), Apoptosis (inhibits), NFAT (activates), NFKB (activates)
   ERK positively regulates FASL [1]. STAT3 positively regulates FASL [1]. NFKB positively regulates FASL [1, 2]. NFAT positively regulates FASL [1, 3]. Apoptosis negatively regulates FASL [1].
- IL2RB: level 1 if S_9 = 1 and (S_59 = 1 or S_44 = 1) and not (S_54 = 1); otherwise 0
   inputs: IL2RBT (activates), Apoptosis (inhibits), IL15 (activates), IL2 (activates)
   Il2RBT in conjunction with either IL15 or IL2 positively regulates IL2RB [1, 2, 3, 4]. Apoptosis negatively regulates IL2RB [1].
- Cytoskeleton_signaling: level 1 if S_10 = 1 and not (S_54 = 1); otherwise 0
   inputs: FYN (activates), Apoptosis (inhibits)
   FYN positively regulates Cytoskeleton_signaling [1]. Apoptosis negatively regulates Cytoskeleton_signaling [1].
- IL2RA: level 1 if S_44 = 1 and S_1 = 1 and not (S_7 = 1 or S_54 = 1); otherwise 0
   inputs: IL2RA (inhibits), Apoptosis (inhibits), IL2RAT (activates), IL2 (activates)
   IL2 positively regulates IL2RA [1, 3]. IL2RA positively regulates IL2RA [1, 2]. IL2RAT positively regulates IL2RA [1]. Apoptosis negatively regulates IL2RA [1]
- FLIP: level 1 if S_33 = 1 and not (S_54 = 1 or S_32 = 1) or S_14 = 1 and S_29 = 1 and not (S_54 = 1 or S_32 = 1); otherwise 0
   inputs: DISC (inhibits), Apoptosis (inhibits), CREB (activates), IFNG [cytosol] (activates), NFKB (activates)
   NFKB positively regulates FLIP [1, 2]. CREB in conjunction with IFNG positively regulates FLIP [1, 3, 4]. Apoptosis negatively regulates FLIP [1]. DISC negatively regulates FLIP [1].
- IL2RBT: level 1 if S_18 = 1 and S_37 = 1 and not (S_54 = 1); otherwise 0
   inputs: ERK (activates), TBET (activates), Apoptosis (inhibits)
   ERK and TBET in conjunction activates IL2RBT [1, 2, 3, 4]. Apoptosis negatively regulates IL2RBT [1].
- FYN: level 1 if S_42 = 1 and not (S_54 = 1) or S_5 = 1 and not (S_54 = 1); otherwise 0
   inputs: IL2RB (activates), Apoptosis (inhibits), TCR (activates)
   TCR positively regulates FYN [1, 2]. IL2RB positively regulates FYN [1, 3]. Apoptosis negatively regulates FYN [1].
- MEK: level 1 if S_47 = 1 and not (S_54 = 1); otherwise 0
   inputs: Apoptosis (inhibits), RAS (activates)
   RAS positively regulates Mek [1]. Apoptosis negatively regulates Mek [1].
- RANTES: level 1 if S_33 = 1 and not (S_54 = 1); otherwise 0
   inputs: Apoptosis (inhibits), NFKB (activates)
   NFKB positively regulates RANTES [1, 2, 3]. Apoptosis negatively regulates RANTES [1].
- SOCS: level 1 if S_43 = 1 and not (S_44 = 1 or S_59 = 1 or S_54 = 1); otherwise 0
   inputs: Apoptosis (inhibits), IL15 (inhibits), JAK (activates), IL2 (inhibits)
   JAK positively regulates SOCS [1, 2]. Apoptosis negatively regulates SOCS [1]. IL15 negatively regulates SOCS [1]. IL2 negatively regulates SOCS [1]
- CREB: level 1 if S_18 = 1 and S_27 = 1 and not (S_54 = 1); otherwise 0
   inputs: IFNG [extracellular] (activates), ERK (activates), Apoptosis (inhibits)
   ERK positively regulates CREB [1, 3, 4]. IFN positively regulates CREB [1, 2]. Apoptosis negatively regulates CREB [1].
- Caspase: level 1 if S_32 = 1 and not (S_54 = 1) or S_34 = 1 and S_40 = 1 and not (S_16 = 1 or S_54 = 1) or S_30 = 1 and S_40 = 1 and not (S_16 = 1 or S_54 = 1); otherwise 0
   inputs: GZMB (activates), DISC (activates), TRADD (activates), Apoptosis (inhibits), IAP (inhibits), BID (activates)
   BID in conjunction with either TRADD or GZMB positively regulates Caspase [1, 2, 6, 7, 8, 9]. DISC positively regulates Caspsase [1, 2]. Apoptosis negatively regulates Caspase [1]. IAP negatively regulates Caspase [1, 3, 4, 5].
- IAP: level 1 if S_33 = 1 and not (S_40 = 1 or S_54 = 1); otherwise 0
   inputs: Apoptosis (inhibits), NFKB (activates), BID (inhibits)
   NFKB activates the transcription of IAP [1, 2, 3]. BID negatively regulates IAP [1]. Apoptosis negatively regulates IAP [1]
- P27: level 1 if S_28 = 1 and not (S_54 = 1); otherwise 0
   inputs: STAT3 (activates), Apoptosis (inhibits)
   STAT3 positively regulates p27 [1, 2]. Apoptosis negatively regulates p27 [1].
- ERK: level 1 if S_11 = 1 and S_60 = 1 and not (S_54 = 1); otherwise 0
   inputs: Apoptosis (inhibits), PI3K (activates), MEK (activates)
   MEK in conjunction with PI3K positively regulates Erk [1, 2, 3]. Apoptosis negatively regulates Erk [1].
- TPL2: level 1 if S_60 = 1 and S_25 = 1 and not (S_54 = 1) or S_20 = 1 and not (S_54 = 1); otherwise 0
   inputs: TNF (activates), Apoptosis (inhibits), PI3K (activates), TAX (activates)
   TAX positively regulates Tpl2 [1, 4]. PI3K in conjunction with TNF positively regulates Tpl2 [1, 2, 3]. Apoptosis negatively regulates Tpl2 [1].
- FasT: level 1 if S_33 = 1 and not (S_54 = 1); otherwise 0
   inputs: Apoptosis (inhibits), NFKB (activates)
   NFKB positively regulates FasT [1, 2]. Apoptosis negatively regulates FasT [1].
- PDGFR: level 1 if S_56 = 1 and not (S_54 = 1) or S_49 = 1 and not (S_54 = 1); otherwise 0
   inputs: Apoptosis (inhibits), S1P (activates), PDGF (activates)
   S1P positively regulates PDGFR [1, 2]. PDGF positively regulates PDGFR [1, 2]. Apoptosis negatively regulates PDGFR [1].
- GPCR: level 1 if S_49 = 1 and not (S_54 = 1); otherwise 0
   inputs: S1P (activates), Apoptosis (inhibits)
   S1P positively regulates GPCR [1, 2, 3, 4]. Apoptosis negatively regulates GPCR [1].
- TNF: level 1 if S_33 = 1 and not (S_54 = 1); otherwise 0
   inputs: Apoptosis (inhibits), NFKB (activates)
   NFKB positively regulates TNF [1, 2]. Apoptosis negatively regulates TNF [1]
- Ceramide: level 1 if S_48 = 1 and not (S_49 = 1 or S_54 = 1); otherwise 0
   inputs: S1P (inhibits), Apoptosis (inhibits), Fas (activates)
   Fas positively regulates Ceramide [1]. Apoptosis negatively regulates Ceramide [1]. S1P negatively regulates Ceramide [1, 2].
- STAT3: level 1 if S_43 = 1 and not (S_54 = 1); otherwise 0
   inputs: Apoptosis (inhibits), JAK (activates)
   JAK positively regulates STAT3 [1, 2, 3]. Apoptosis negatively regulates STAT3 [1]
- IFNG [cytosol]: level 1 if S_44 = 1 and S_53 = 1 and not (S_54 = 1 or S_46 = 1 or S_50 = 1) or S_59 = 1 and S_53 = 1 and not (S_54 = 1 or S_46 = 1 or S_50 = 1) or S_35 = 1 and S_53 = 1 and not (S_54 = 1 or S_46 = 1 or S_50 = 1); otherwise 0
   inputs: Stimuli (activates), Apoptosis (inhibits), IFNGT (activates), SMAD (inhibits), IL15 (activates), P2 (inhibits), IL2 (activates)
   IL15 positively regulates IFNG [1]. IL2 positively regulates IFNG [1]. IFNG
- TRADD: level 1 if S_25 = 1 and not (S_54 = 1 or S_16 = 1 or S_31 = 1); otherwise 0
   inputs: TNF (activates), Apoptosis (inhibits), IAP (inhibits), A20 (inhibits)
   TNF positively regulates TRADD [1]. Apoptosis negatively regulates TRADD [1]. A20 directly inhibits TRADD [1, 3]. IAP directly inhibits TRADD [1, 2]
- A20: level 1 if S_33 = 1 and not (S_54 = 1); otherwise 0
   inputs: Apoptosis (inhibits), NFKB (activates)
   NFKB positively regulates A20 [1]. Apoptosis negatively regulates A20 [1].
- DISC: level 1 if S_21 = 1 and (S_48 = 1 and S_44 = 1 or S_26 = 1 or S_48 = 1 and not (S_8 = 1)) and not (S_54 = 1); otherwise 0
   inputs: Apoptosis (inhibits), Ceramide (activates), FasT (activates), FLIP (inhibits), Fas (activates), IL2 (activates)
   Ceramide positively regulates DISC [1]. FasT in conjunction with either Fas or IL2 activates DISC [1, 2, 3, 4]. FLIP negative regulates DISC [1, 5]. Apoptosis negatively regulates DISC [1].
- NFKB: level 1 if S_60 = 1 and not (S_54 = 1) or S_8 = 1 and S_30 = 1 and S_16 = 1 and not (S_54 = 1) or S_19 = 1 and not (S_54 = 1); otherwise 0
   inputs: TRADD (activates), TPL2 (activates), Apoptosis (inhibits), FLIP (activates), IAP (activates), PI3K (activates)
   PI3K positively regulates NFKB [1]. TPL2 positively regulates NFKB [1]. FLIP in conjunction with TRADD and IAP positively regulates NFKB [1, 2]. Apoptosis negatively regulates NFKB [1].
- GZMB: level 1 if S_14 = 1 and S_29 = 1 and not (S_54 = 1) or S_37 = 1 and not (S_54 = 1); otherwise 0
   inputs: TBET (activates), Apoptosis (inhibits), CREB (activates), IFNG [cytosol] (activates)
   CREB in conjunction with IFNG positively regulate GZMB [1]. TBET positively regulates GZMB [1, 2]. Apoptosis negatively regulates GZMB [1].
- MCL1: level 1 if S_5 = 1 and S_28 = 1 and S_60 = 1 and S_33 = 1 and not (S_54 = 1); otherwise 0
   inputs: STAT3 (activates), IL2RB (activates), Apoptosis (inhibits), PI3K (activates), NFKB (activates)
   IL2RB, NFKB, PI3K, and STAT3 all in conjunction positively regulates MCL1 [1, 2, 3, 4, 5, 6, 7, 8]. Apoptosis negatively regulates MCL1 [1].
- TBET: level 1 if S_37 = 1 and not (S_54 = 1) or S_43 = 1 and not (S_54 = 1); otherwise 0
   inputs: TBET (activates), Apoptosis (inhibits), JAK (activates)
   TBET positively regulates itself [1]. JAK positively regulates TBET [1, 2]. Apoptosis negatively regulates TBET [1]
- PLCG1: level 1 if S_22 = 1 and not (S_54 = 1) or S_51 = 1 and not (S_54 = 1); otherwise 0
   inputs: PDGFR (activates), Apoptosis (inhibits), GRB2 (activates)
   GRB2 positively regulates PLCG1 [1]. PDGFR positively regulates PLCG1 [1, 2]. Apoptosis negatively regulates PLCG1 [1].
- LCK: level 1 if S_42 = 1 and not (S_54 = 1 or S_55 = 1) or S_5 = 1 and not (S_54 = 1 or S_55 = 1) or S_57 = 1 and not (S_54 = 1); otherwise 0
   inputs: IL2RB (activates), ZAP70 (inhibits), Apoptosis (inhibits), TCR (activates), CD45 (activates)
   CD45 activates LCK [1, 2, 5]. IL2RB activates LCK [1, 7]. TCR activates LCK [1, 2, 4, 5, 6]. Apoptosis negatively regulates LCK [1]. ZAP70 negatively regulates LCK [1]
- BID: level 1 if S_15 = 1 and not (S_54 = 1 or S_36 = 1 or S_61 = 1) or S_34 = 1 and not (S_54 = 1 or S_36 = 1 or S_61 = 1); otherwise 0
   inputs: GZMB (activates), MCL1 (inhibits), BclxL (inhibits), Caspase (activates), Apoptosis (inhibits)
   Caspase positively regulates BID [1, 3, 4]. GZMB positively regulates BID [1, 2, 5, 6]. Apoptosis negatively regulates BID [1]. Bclxl negatively regulates BID [1]. MCL1 negatively regulates BID [1, 7].
- SPHK1: level 1 if S_22 = 1 and not (S_54 = 1); otherwise 0
   inputs: PDGFR (activates), Apoptosis (inhibits)
   PDGFR positively regulates SPHK1 [1, 2, 3]. Apoptosis negatively regulates SPHK1 [1].
- TCR: level 1 if S_35 = 1 and not (S_54 = 1 or S_45 = 1); otherwise 0
   inputs: Stimuli (activates), Apoptosis (inhibits), CTLA4 (inhibits)
   Stimuli positively regulates TCR [1, 2]. Apoptosis negatively regulates TCR [1]. CTLA4 negatively regulates TCR [1, 3].
- JAK: level 1 if S_5 = 1 and not (S_54 = 1 or S_57 = 1 or S_13 = 1) or S_29 = 1 and not (S_54 = 1 or S_57 = 1 or S_13 = 1) or S_7 = 1 and not (S_54 = 1 or S_57 = 1 or S_13 = 1) or S_12 = 1 and not (S_54 = 1 or S_57 = 1 or S_13 = 1); otherwise 0
   inputs: SOCS (inhibits), IL2RB (activates), IL2RA (activates), Apoptosis (inhibits), IFNG [cytosol] (activates), RANTES (activates), CD45 (inhibits)
   IFNG positively regulates JAK [1, 2]. IL2RA positively regulates JAK [1, 3, 4]. IL2RB positively regulates JAK [1, 6]. RANTES positively regulates JAK [1, 7]. Apoptosis negatively regulates JAK [1]. CD45 negatively regulates JAK [1, 5]. SOCS negatively regulates JAK [1].
- IL2: level 1 if S_28 = 1 and not (S_37 = 1 or S_54 = 1) or S_33 = 1 and not (S_37 = 1 or S_54 = 1) or S_2 = 1 and not (S_37 = 1 or S_54 = 1); otherwise 0
   inputs: STAT3 (activates), TBET (inhibits), Apoptosis (inhibits), NFAT (activates), NFKB (activates)
   STAT3 positively regulates IL2 [1]. NFAT positively regulates IL2 [1, 3]. NFKB positively regulates IL2 [1, 3, 4, 5]. Apoptosis negatively regulates IL2 [1]. TBET negatively regulates IL2 [1, 2].
- CTLA4: level 1 if S_42 = 1 and not (S_54 = 1); otherwise 0
   inputs: Apoptosis (inhibits), TCR (activates)
   TCR positively regulates CTLA4 [1, 2]. Apoptosis negatively regulates CTLA4 [1].
- SMAD: level 1 if S_23 = 1 and not (S_54 = 1); otherwise 0
   inputs: GPCR (activates), Apoptosis (inhibits)
   GPCR positively regulates SMAD [1, 2]. Apoptosis negatively regulates SMAD [1]
- RAS: level 1 if S_51 = 1 and not (S_58 = 1 or S_54 = 1) or S_38 = 1 and not (S_58 = 1 or S_54 = 1); otherwise 0
   inputs: PLCG1 (activates), GAP (inhibits), Apoptosis (inhibits), GRB2 (activates)
   GRB2 positively regulates Ras [1]. PDGFR positively regulates Ras [1]. Apop
- Fas: level 1 if S_21 = 1 and S_4 = 1 and not (S_52 = 1 or S_54 = 1); otherwise 0
   inputs: Apoptosis (inhibits), FasT (activates), sFas (inhibits), FasL (activates)
   FasT in conjunction with FasL positively regulates FAS [1, 2]. Apoptosis negatively regulates Fas [1]. sFAS negatively regulates Fas [1, 3]
- S1P: level 1 if S_41 = 1 and not (S_54 = 1 or S_26 = 1); otherwise 0
   inputs: Apoptosis (inhibits), Ceramide (inhibits), SPHK1 (activates)
   SPHK1 positively regulates S1P [1, 2, 3]. Apoptosis negatively regulates S1P [1]. Ceramide negatively regulates S1P [1, 4]
- P2: level 1 if S_50 = 1 and not (S_24 = 1 or S_54 = 1) or S_29 = 1 and not (S_24 = 1 or S_54 = 1); otherwise 0
   inputs: Stimuli2 (inhibits), Apoptosis (inhibits), IFNG [cytosol] (activates), P2 (activates)
   IFNG positively regulates P2 [1]. P2 positively regulates P2 [1]. Apoptosis negatively regulates P2 [1]. Stimuli2 negatively regulates P2 [1].
- GRB2: level 1 if S_5 = 1 and not (S_54 = 1) or S_55 = 1 and not (S_54 = 1); otherwise 0
   inputs: IL2RB (activates), ZAP70 (activates), Apoptosis (inhibits)
   ZAP70 positively regulates Grb2 [1]. IL2RB positively regulates Grb2 [1, 2]. Apoptosis negatively regulates Grb2 [1].
- sFas: level 1 if S_21 = 1 and not (S_54 = 1); otherwise 0
   inputs: Apoptosis (inhibits), FasT (activates)
   FasT positively regulates sFas [1]. Apoptosis negatively regulates sFas [1].
- IFNGT: level 1 if S_37 = 1 and not (S_54 = 1) or S_2 = 1 and not (S_54 = 1) or S_28 = 1 and not (S_54 = 1); otherwise 0
   inputs: STAT3 (activates), Apoptosis (inhibits), TBET (activates), NFAT (activates)
   STAT3 positively regulates IFNGT [1]. NFAT positively regulates IFNGT [1, 2]. TBET positively regulates IFNGT [1, 3]. Apoptosis negatively regulates IFNGT [1].
- Apoptosis: level 1 if S_54 = 1 or S_15 = 1; otherwise 0
   inputs: Caspase (activates), Apoptosis (activates)
   Apoptosis positively regulates Apoptosis [1]. Caspase positively regulates Apoptosis [1].
- ZAP70: level 1 if S_39 = 1 and not (S_54 = 1 or S_10 = 1); otherwise 0
   inputs: LCK (activates), FYN (inhibits), Apoptosis (inhibits)
   LCK positively regulates ZAP70 [1, 2, 3]. FYN negatively regulates ZAP70 [1]. Apoptosis negatively regulates ZAP70 [1].
- GAP: level 1 if S_47 = 1 and not (S_59 = 1 or S_44 = 1 or S_54 = 1) or S_22 = 1 and S_58 = 1 and not (S_59 = 1 or S_44 = 1 or S_54 = 1); otherwise 0
   inputs: PDGFR (activates), GAP (activates), Apoptosis (inhibits), IL15 (inhibits), RAS (activates), IL2 (inhibits)
   RAS positively regulates GAP [1, 2]. GAP in conjunction with PDGFR positively regulate GAP [1, 3]. Apoptosis negatively regulates GAP [1]. IL15 negatively regulates GAP [1]. IL2 negatively regulates GAP [1].
- PI3K: level 1 if S_22 = 1 and not (S_54 = 1) or S_47 = 1 and not (S_54 = 1); otherwise 0
   inputs: PDGFR (activates), Apoptosis (inhibits), RAS (activates)
   RAS or PDGFR independently positively regulate PI3K [1, 2, 3]. Apoptosis negatively regulates PI3K [1].
- BclxL: level 1 if S_33 = 1 and not (S_34 = 1 or S_32 = 1 or S_40 = 1 or S_54 = 1) or S_28 = 1 and not (S_34 = 1 or S_32 = 1 or S_40 = 1 or S_54 = 1); otherwise 0
   inputs: GZMB (inhibits), STAT3 (activates), DISC (inhibits), Apoptosis (inhibits), NFKB (activates), BID (inhibits)
   STAT3 positively regulates Bclxl [1]. NFKB positively regulates Bclxl [1, 4, 5].